Hydrogen Peroxide (part 5 of 11)
Rattus norvegicus, Comparative Toxicogenomics Database, MeSH D006861

- acetovanillone inhibits the reaction [Hydrogen Peroxide deficiency results in decreased expression of STAR protein] (PMID 23270704)
- Acetylcysteine inhibits the reaction [Hydrogen Peroxide results in increased phosphorylation of STAT1 protein] (PMID 17607690)
- alpha-cyano-(3,4-dihydroxy)-N-benzylcinnamide inhibits the reaction [Hydrogen Peroxide results in increased phosphorylation of STAT1 protein] (PMID 17607690)
- Hyaluronic Acid analog inhibits the reaction [Hydrogen Peroxide results in decreased expression of STIP1 protein] (PMID 23178681)
- Hyaluronic Acid analog inhibits the reaction [Hydrogen Peroxide results in decreased expression of TCP1 protein] (PMID 23178681)
- Estradiol inhibits the reaction [Hydrogen Peroxide results in increased expression of TGFB1 mRNA] (PMID 16284289)
- Estradiol inhibits the reaction [Hydrogen Peroxide results in increased expression of TGFB1 protein] (PMID 16284289)
- Progesterone promotes the reaction [Hydrogen Peroxide results in increased expression of TGFB1 mRNA] (PMID 16284289)
- Progesterone promotes the reaction [Hydrogen Peroxide results in increased expression of TGFB1 protein] (PMID 16284289)
- TH protein affects the abundance of Hydrogen Peroxide (PMID 9458725)
- Ascorbic Acid inhibits the reaction [Hydrogen Peroxide results in increased expression of TIMP1 protein] (PMID 20881940)
- tetramethylpyrazine inhibits the reaction [Hydrogen Peroxide results in increased expression of TIMP1 protein] (PMID 23022513)
- 3,4-dihydroxyphenylethanol inhibits the reaction [Hydrogen Peroxide results in increased secretion of TNF protein] (PMID 31332898)
- calycopterin results in decreased susceptibility to [Hydrogen Peroxide results in increased expression of TNF protein] (PMID 22081883)
- Chloroquine inhibits the reaction [3,4-dihydroxyphenylethanol inhibits the reaction [Hydrogen Peroxide results in increased secretion of TNF protein]] (PMID 31332898)
- Dexmedetomidine inhibits the reaction [Hydrogen Peroxide results in increased expression of TNF mRNA] (PMID 34121490)
- Dimethyl Sulfoxide inhibits the reaction [ferrous sulfate promotes the reaction [Hydrogen Peroxide results in increased secretion of TNF protein]] (PMID 7539275)
- ferrous sulfate promotes the reaction [Hydrogen Peroxide results in increased secretion of TNF protein] (PMID 7539275)
- [Hydrogen Peroxide co-treated with Ammonium Sulfate] results in increased expression of TNF (PMID 15035594)
- Resveratrol inhibits the reaction [Hydrogen Peroxide results in increased secretion of TNF protein] (PMID 23691207)
- Sirolimus inhibits the reaction [Hydrogen Peroxide results in increased secretion of TNF protein] (PMID 31332898)
- tetramethylthiourea inhibits the reaction [ferrous sulfate promotes the reaction [Hydrogen Peroxide results in increased secretion of TNF protein]] (PMID 7539275)
- TNF protein results in increased abundance of Hydrogen Peroxide (PMID 9374527)
- 2-(4-((dimethylamino)methyl)benzylidene)-5,6-dimethoxy-2,3-dihydroinden-1-one inhibits the reaction [Hydrogen Peroxide results in increased expression of TP53 protein] (PMID 19345205)
- Donepezil inhibits the reaction [Hydrogen Peroxide results in increased expression of TP53 protein] (PMID 19345205)
- Hydrogen Peroxide results in increased expression of and affects the localization of TP53 protein (PMID 14689451)
- Luteolin inhibits the reaction [Hydrogen Peroxide results in increased expression of TP53 protein] (PMID 27525270)
- Melatonin inhibits the reaction [Hydrogen Peroxide results in increased expression of TP53 protein] (PMID 20041988)
- Quercetin inhibits the reaction [Hydrogen Peroxide results in increased expression of TP53 protein] (PMID 16647178, 27525270)
- Tacrine inhibits the reaction [Hydrogen Peroxide results in increased expression of TP53 mRNA] (PMID 12414117)
- Tacrine inhibits the reaction [Hydrogen Peroxide results in increased expression of TP53 protein] (PMID 12414117)
- Tacrolimus inhibits the reaction [Hydrogen Peroxide results in increased expression of TP53 protein] (PMID 12642403)
- V 10367 inhibits the reaction [Hydrogen Peroxide results in increased expression of TP53 protein] (PMID 12642403)
- Hydrogen Peroxide inhibits the reaction [Allylamine results in increased expression of TPM1 mRNA] (PMID 15910882)
- Hyaluronic Acid analog inhibits the reaction [Hydrogen Peroxide results in decreased expression of TPM2 protein] (PMID 23178681)
- Hyaluronic Acid analog inhibits the reaction [Hydrogen Peroxide results in decreased expression of TPM3 protein] (PMID 23178681)
- Calcium affects the reaction [Hydrogen Peroxide promotes the reaction [TRPM2 protein results in increased transport of Calcium]] (PMID 21900507)
- Hydrogen Peroxide promotes the reaction [TRPM2 protein results in increased transport of Calcium] (PMID 21900507)
- [Paraquat results in increased expression of Hydrogen Peroxide] which results in increased activity of TRPM2 protein (PMID 35339517)
- Hyaluronic Acid analog inhibits the reaction [Hydrogen Peroxide results in decreased expression of TUBB5 protein] (PMID 23178681)
- Sodium Selenite inhibits the reaction [Hydrogen Peroxide results in decreased expression of TXNRD1 protein] (PMID 28544404)
- TXNRD1 protein mutant form results in decreased reduction of Hydrogen Peroxide (PMID 10849437)
- TXNRD1 protein results in increased reduction of Hydrogen Peroxide (PMID 10849437)
- Acetylcysteine inhibits the reaction [Hydrogen Peroxide results in increased expression of UCP2 protein] (PMID 30104959)
- [[benzo(a)pyrene-1,6-quinone results in increased abundance of Superoxides] co-treated with [benzo(a)pyrene-1,6-quinone results in decreased abundance of Hydrogen Peroxide]] results in increased expression of UCP2 mRNA (PMID 10860543)
- Glutathione inhibits the reaction [[pirinixic acid results in increased expression of UCP2 protein] which results in increased abundance of Hydrogen Peroxide] (PMID 19361538)
- [pirinixic acid results in increased expression of UCP2 protein] which results in increased abundance of Hydrogen Peroxide (PMID 19361538)
- Potassium Cyanide promotes the reaction [[pirinixic acid results in increased expression of UCP2 protein] which results in increased abundance of Hydrogen Peroxide] (PMID 19361538)
- trilobatin inhibits the reaction [Hydrogen Peroxide results in increased expression of UCP2 protein] (PMID 30104959)
- Hyaluronic Acid analog inhibits the reaction [Hydrogen Peroxide results in decreased expression of VCP protein] (PMID 23178681)
- Hydrogen Peroxide promotes the reaction [VDAC1 protein binds to VDAC1 protein] (PMID 20937774)
- [3,4-dihydroxyphenylethanol co-treated with Hydrogen Peroxide] results in increased expression of VEGFA mRNA (PMID 31332898)
- [Sirolimus co-treated with Hydrogen Peroxide] results in increased expression of VEGFA mRNA (PMID 31332898)
- VEGFA protein affects the reaction [Copper results in decreased susceptibility to and results in decreased activity of Hydrogen Peroxide] (PMID 17327471)
- Hyaluronic Acid analog affects the reaction [Hydrogen Peroxide affects the expression of VIM protein] (PMID 23178681)
- Hyaluronic Acid analog inhibits the reaction [Hydrogen Peroxide results in decreased expression of VPS33A protein] (PMID 23178681)
- Hyaluronic Acid analog inhibits the reaction [Hydrogen Peroxide results in decreased expression of WDR1 protein] (PMID 23178681)
- Allopurinol inhibits the reaction [[Streptozocin affects the activity of XDH protein] which results in increased chemical synthesis of Hydrogen Peroxide] (PMID 23647015)
- Quercetin inhibits the reaction [[Streptozocin affects the activity of XDH protein] which results in increased chemical synthesis of Hydrogen Peroxide] (PMID 23647015)
- [Streptozocin affects the activity of XDH protein] which results in increased chemical synthesis of Hydrogen Peroxide (PMID 23647015)
- 2-(4-((dimethylamino)methyl)benzylidene)-5,6-dimethoxy-2,3-dihydroinden-1-one inhibits the reaction [Hydrogen Peroxide results in decreased expression of XIAP protein] (PMID 19345205)
- Donepezil inhibits the reaction [Hydrogen Peroxide results in decreased expression of XIAP protein] (PMID 19345205)
- Hyaluronic Acid analog inhibits the reaction [Hydrogen Peroxide results in decreased expression of YARS1 protein] (PMID 23178681)

Effects on cell and tissue processes:
- Hydrogen Peroxide results in increased activation of cysteine-type endopeptidase activity involved in apoptotic process, in Cerebral Cortex, Astrocytes, Cells, Cultured (PMID 26702581)
- Hydrogen Peroxide results in increased ADP biosynthetic process, in Liver (PMID 29992723)
- Hydrogen Peroxide results in increased AMPA selective glutamate receptor signaling pathway, in Pars Compacta (PMID 34958835)
- Hydrogen Peroxide results in increased AMP biosynthetic process, in Liver (PMID 29992723)
- Hydrogen Peroxide results in increased apoptotic chromosome condensation, in Oligodendroglia, Cells, Cultured (PMID 15228596)
- Hydrogen Peroxide results in increased apoptotic chromosome condensation, in Oligodendrocyte Precursor Cells, Cells, Cultured (PMID 15228596)
- alpha-Tocopherol inhibits the reaction [Hydrogen Peroxide results in increased apoptotic DNA fragmentation], in Thymus Gland, Cells, Cultured (PMID 16100903)
- Ethacrynic Acid inhibits the reaction [Lithium inhibits the reaction [Hydrogen Peroxide results in increased apoptotic DNA fragmentation]], in Cerebral Cortex, Cells, Cultured (PMID 18082333)
- Heparan Sulfate Proteoglycans inhibits the reaction [Hydrogen Peroxide results in increased apoptotic DNA fragmentation], in Mesangial Cells (PMID 10469363)
- Heparin inhibits the reaction [Hydrogen Peroxide results in increased apoptotic DNA fragmentation], in Mesangial Cells (PMID 10469363)
- Heparin inhibits the reaction [Hydrogen Peroxide results in increased apoptotic DNA fragmentation], in Fibroblasts, Cell Line (PMID 10469363)
- Hydrogen Peroxide results in increased apoptotic DNA fragmentation, in Microvessels, Endothelium, Cells, Cultured (PMID 15909127)
- Hydrogen Peroxide results in increased apoptotic DNA fragmentation, in Thymus Gland, Cells, Cultured (PMID 16100903)
- Hydrogen Peroxide results in increased apoptotic DNA fragmentation, in Mesangial Cells (PMID 10469363)
- Hydrogen Peroxide results in increased apoptotic DNA fragmentation, in Fibroblasts, Cell Line (PMID 10469363)
- Hydrogen Peroxide results in increased apoptotic DNA fragmentation, in Cerebral Cortex, Cells, Cultured (PMID 18082333)
- Hydrogen Peroxide results in increased apoptotic DNA fragmentation, in PC12 Cells (PMID 12414117)
- Hydrogen Peroxide results in increased apoptotic DNA fragmentation, in CD4-Positive T-Lymphocytes, Cell Line (PMID 9184692)
- Hydrogen Peroxide results in increased apoptotic DNA fragmentation, in Astrocytes, Cells, Cultured (PMID 15683462)
- Hydrogen Peroxide results in increased apoptotic DNA fragmentation, in Brain, Cell Line, Tumor (PMID 16647178)
- Hydrogen Peroxide results in increased apoptotic DNA fragmentation, in Myoblasts, Cardiac, Cell Line (PMID 14505808)
- Lithium inhibits the reaction [Hydrogen Peroxide results in increased apoptotic DNA fragmentation], in Cerebral Cortex, Cells, Cultured (PMID 18082333)
- Quercetin inhibits the reaction [Hydrogen Peroxide results in increased apoptotic DNA fragmentation], in Brain, Cell Line, Tumor (PMID 16647178)
- Quercetin inhibits the reaction [Hydrogen Peroxide results in increased apoptotic DNA fragmentation], in Myoblasts, Cardiac, Cell Line (PMID 14505808)
- Tacrine inhibits the reaction [Hydrogen Peroxide results in increased apoptotic DNA fragmentation], in PC12 Cells (PMID 12414117)
- 1,3-dihydro-1-(1-((4-(6-phenyl-1H-imidazo(4,5-g)quinoxalin-7-yl)phenyl)methyl)-4-piperidinyl)-2H-benzimidazol-2-one inhibits the reaction [Hydrogen Peroxide results in increased apoptotic process], in Myoblasts, Cardiac, Cell Line (PMID 35901927)
- 1-butyl-8-(3-noradamantyl)-3-(3-hydroxypropyl)xanthine inhibits the reaction [N(6)-cyclopentyladenosine inhibits the reaction [Hydrogen Peroxide results in increased apoptotic process]], in Myoblasts, Cardiac, Cell Line (PMID 35901927)
- 2-(4-morpholinyl)-8-phenyl-4H-1-benzopyran-4-one inhibits the reaction [Hydrogen Peroxide results in increased apoptotic process], in Myoblasts, Cardiac, Cell Line (PMID 35901927)
- 2-(4-morpholinyl)-8-phenyl-4H-1-benzopyran-4-one inhibits the reaction [morroniside inhibits the reaction [Hydrogen Peroxide results in increased apoptotic process]], in Granulosa Cells, Cells, Cultured (PMID 32954801)
- 3,4-dihydroxyphenylethanol inhibits the reaction [Hydrogen Peroxide results in increased apoptotic process], in Vibrissae, Dermis, Cells, Cultured (PMID 31332898)
- 5-hydroxydecanoic acid inhibits the reaction [Diazoxide inhibits the reaction [Hydrogen Peroxide results in increased apoptotic process]], in Myocytes, Cardiac, Cells, Cultured (PMID 12623783)
- Acetylcysteine inhibits the reaction [Hydrogen Peroxide results in increased apoptotic process], in PC12 Cells (PMID 30104959)
- Adenosine inhibits the reaction [Hydrogen Peroxide results in increased apoptotic process], in Myoblasts, Cardiac, Cell Line (PMID 35901927)
- alpha-Tocopherol inhibits the reaction [Hydrogen Peroxide results in increased apoptotic process], in Astrocytes, Cells, Cultured (PMID 16442562)
- Cannabidiol inhibits the reaction [Hydrogen Peroxide results in increased apoptotic process], in Nucleus Pulposus, Cells, Cultured (PMID 27430346)
- Chloroquine inhibits the reaction [3,4-dihydroxyphenylethanol inhibits the reaction [Hydrogen Peroxide results in increased apoptotic process]], in Vibrissae, Dermis, Cells, Cultured (PMID 31332898)
- Dexamethasone promotes the reaction [Hydrogen Peroxide results in increased apoptotic process], in Cerebellum, Neurons (PMID 11114198)
- Dexmedetomidine inhibits the reaction [Hydrogen Peroxide results in increased apoptotic process], in PC12 Cells (PMID 34121490)
- Diazoxide inhibits the reaction [Hydrogen Peroxide results in increased apoptotic process], in Myocytes, Cardiac, Cells, Cultured (PMID 12623783)
- echinacoside inhibits the reaction [Hydrogen Peroxide results in increased apoptotic process], in PC12 Cells (PMID 23189969)
- Emodin inhibits the reaction [Hydrogen Peroxide results in increased apoptotic process], in PC12 Cells (PMID 34971761)
- FR 180204 inhibits the reaction [Hydrogen Peroxide results in increased apoptotic process], in Myoblasts, Cardiac, Cell Line (PMID 35901927)
- gallein inhibits the reaction [N(6)-cyclopentyladenosine inhibits the reaction [Hydrogen Peroxide results in increased apoptotic process]], in Myoblasts, Cardiac, Cell Line (PMID 35901927)
- Heparan Sulfate Proteoglycans inhibits the reaction [Hydrogen Peroxide results in increased apoptotic process], in Mesangial Cells (PMID 10469363)
- Heparin inhibits the reaction [Hydrogen Peroxide results in increased apoptotic process], in Mesangial Cells (PMID 10469363)
- Heparin inhibits the reaction [Hydrogen Peroxide results in increased apoptotic process], in Fibroblasts, Cell Line (PMID 10469363)
- Hydrogen Peroxide results in increased apoptotic process, in PC12 Cells (PMID 12414117, 12642403, 17640472)
- Hydrogen Peroxide results in increased apoptotic process, in Cell Line, Myocardium (PMID 19703415)
- Hydrogen Peroxide results in increased apoptotic process, in Microvessels, Endothelium, Cells, Cultured (PMID 15909127)
- Hydrogen Peroxide results in increased apoptotic process, in Astrocytes, Cells, Cultured (PMID 15683462, 16442562)
- Hydrogen Peroxide results in increased apoptotic process, in Myocytes, Cardiac, Cells, Cultured (PMID 12623783)
- Hydrogen Peroxide results in increased apoptotic process, in Retinal Vessels, Endothelial Cells, Cell Line (PMID 19146853)
- Hydrogen Peroxide results in increased apoptotic process, in Mesangial Cells (PMID 10469363)
- Hydrogen Peroxide results in increased apoptotic process, in Fibroblasts, Cell Line (PMID 10469363)
- Hydrogen Peroxide results in increased apoptotic process, in Muscle, Skeletal, Myoblasts (PMID 8558170)
- Hydrogen Peroxide results in increased apoptotic process, in Myocytes, Cardiac (PMID 16249675)
- Hydrogen Peroxide results in increased apoptotic process, in Cerebellum, Neurons (PMID 11114198)
- Hydrogen Peroxide results in increased apoptotic process, in Carotid Arteries, Endothelial Cells (PMID 15867141)
- Hydrogen Peroxide results in increased apoptotic process, in CD4-Positive T-Lymphocytes, Cell Line (PMID 9184692)
- Hydrogen Peroxide results in increased apoptotic process, in Kidney, Fibroblasts, Cell Line (PMID 19885844)
- Hydrogen Peroxide results in increased apoptotic process, in Pulmonary Alveoli, Cell Line (PMID 11329530)
- Hydrogen Peroxide results in increased apoptotic process, in Heart, Cell Line (PMID 27525270)
- Hydrogen Peroxide results in increased apoptotic process, in Vibrissae, Dermis, Cells, Cultured (PMID 31332898)
- Hydrogen Peroxide results in increased apoptotic process, in Pleura, Epithelium, Cells, Cultured (PMID 8679218)
- Hydrogen Peroxide results in increased apoptotic process, in Nucleus Pulposus, Cells, Cultured (PMID 27430346)
- Hydrogen Peroxide results in increased apoptotic process, in Hippocampus, Cell Line, Transformed (PMID 14696671)
- Hydrogen Peroxide results in increased apoptotic process, in Retina, Ganglia, Cells, Cultured (PMID 34047419)
- Hydrogen Peroxide results in increased apoptotic process, in Myoblasts, Cardiac, Cell Line (PMID 35901927)
- Hydrogen Peroxide results in increased apoptotic process, in Endometrium, Stromal Cells (PMID 28849685)
- Hydrogen Peroxide results in increased apoptotic process, in Myocytes, Cardiac, Cell Line (PMID 25673179)
- Hydrogen Peroxide results in increased apoptotic process, in Granulosa Cells, Cells, Cultured (PMID 32954801)
- IL2 protein inhibits the reaction [Hydrogen Peroxide results in increased apoptotic process], in CD4-Positive T-Lymphocytes, Cell Line (PMID 9184692)
- Isoflurane inhibits the reaction [Hydrogen Peroxide results in increased apoptotic process], in Myocytes, Cardiac (PMID 16249675)
- Luteolin inhibits the reaction [Hydrogen Peroxide results in increased apoptotic process], in Heart, Cell Line (PMID 27525270)
- Melatonin inhibits the reaction [Hydrogen Peroxide results in increased apoptotic process], in Astrocytes, Cells, Cultured (PMID 15683462)
- MIR134 inhibits the reaction [Dexmedetomidine inhibits the reaction [Hydrogen Peroxide results in increased apoptotic process]], in PC12 Cells (PMID 34121490)
- morroniside inhibits the reaction [Hydrogen Peroxide results in increased apoptotic process], in Granulosa Cells, Cells, Cultured (PMID 32954801)
- N(6)-cyclopentyladenosine inhibits the reaction [Hydrogen Peroxide results in increased apoptotic process], in Myoblasts, Cardiac, Cell Line (PMID 35901927)
- [olmesartan results in decreased activity of AGTR1 protein] inhibits the reaction [Hydrogen Peroxide results in increased apoptotic process], in Carotid Arteries, Endothelial Cells (PMID 15867141)
- Pertussis Toxin inhibits the reaction [N(6)-cyclopentyladenosine inhibits the reaction [Hydrogen Peroxide results in increased apoptotic process]], in Myoblasts, Cardiac, Cell Line (PMID 35901927)
- plastochromanol 8 inhibits the reaction [Hydrogen Peroxide results in increased apoptotic process], in Astrocytes, Cells, Cultured (PMID 16442562)
- PLK2 protein affects the reaction [Hydrogen Peroxide results in increased apoptotic process], in Retina, Ganglia, Cells, Cultured (PMID 34047419)
- PLK2 protein inhibits the reaction [Hydrogen Peroxide results in increased apoptotic process], in Retina, Ganglia, Cells, Cultured (PMID 34047419)
- Propofol inhibits the reaction [Hydrogen Peroxide results in increased apoptotic process], in PC12 Cells (PMID 17640472)
- Propofol inhibits the reaction [Hydrogen Peroxide results in increased apoptotic process], in Cell Line, Myocardium (PMID 19703415)
- Quercetin inhibits the reaction [Hydrogen Peroxide results in increased apoptotic process], in Heart, Cell Line (PMID 27525270)
- Quercetin inhibits the reaction [Tacrolimus inhibits the reaction [Hydrogen Peroxide results in increased apoptotic process]], in PC12 Cells (PMID 12642403)
- Quercetin inhibits the reaction [V 10367 inhibits the reaction [Hydrogen Peroxide results in increased apoptotic process]], in PC12 Cells (PMID 12642403)
- SB 216763 inhibits the reaction [Hydrogen Peroxide results in increased apoptotic process], in Retina, Ganglia, Cells, Cultured (PMID 34047419)
- SB 216763 inhibits the reaction [PLK2 protein affects the reaction [Hydrogen Peroxide results in increased apoptotic process]], in Retina, Ganglia, Cells, Cultured (PMID 34047419)
- shenqui-wan inhibits the reaction [Hydrogen Peroxide results in increased apoptotic process], in Hippocampus, Cell Line, Transformed (PMID 14696671)
- Simvastatin inhibits the reaction [Hydrogen Peroxide results in increased apoptotic process], in Myocytes, Cardiac, Cells, Cultured (PMID 15380679)
- Sirolimus inhibits the reaction [morroniside inhibits the reaction [Hydrogen Peroxide results in increased apoptotic process]], in Granulosa Cells, Cells, Cultured (PMID 32954801)
- Tacrine inhibits the reaction [Hydrogen Peroxide results in increased apoptotic process], in PC12 Cells (PMID 12414117)
- Tacrolimus inhibits the reaction [Hydrogen Peroxide results in increased apoptotic process], in PC12 Cells (PMID 12642403)
- temocapril hydrochloride inhibits the reaction [Hydrogen Peroxide results in increased apoptotic process], in Carotid Arteries, Endothelial Cells (PMID 15867141)
- trilobatin inhibits the reaction [Hydrogen Peroxide results in increased apoptotic process], in PC12 Cells (PMID 30104959)
- V 10367 inhibits the reaction [Hydrogen Peroxide results in increased apoptotic process], in PC12 Cells (PMID 12642403)
- [Vitamin E co-treated with Folic Acid] inhibits the reaction [Hydrogen Peroxide results in increased apoptotic process], in Endometrium, Stromal Cells (PMID 28849685)
- Wortmannin inhibits the reaction [Propofol inhibits the reaction [Hydrogen Peroxide results in increased apoptotic process]], in Cell Line, Myocardium (PMID 19703415)
- Hydrogen Peroxide results in decreased ATP biosynthetic process, in Liver (PMID 29992723)
- Hydrogen Peroxide affects ATP metabolic process, in Retina, Cell Line, Transformed, Intracellular Space (PMID 36639873)
- [Hydrogen Peroxide affects ATP metabolic process] which results in decreased abundance of Adenosine Triphosphate, in Retina, Cell Line, Transformed, Intracellular Space (PMID 36639873)
- MFN2 protein affects the reaction [[Hydrogen Peroxide affects ATP metabolic process] which results in decreased abundance of Adenosine Triphosphate], in Retina, Cell Line, Transformed, Intracellular Space (PMID 36639873)
- olaparib affects the reaction [[Hydrogen Peroxide affects ATP metabolic process] which results in decreased abundance of Adenosine Triphosphate], in Retina, Cell Line, Transformed, Intracellular Space (PMID 36639873)
- [Hydrogen Peroxide co-treated with 3,4-dihydroxyphenylethanol] results in increased autophagosome assembly, in Vibrissae, Dermis, Cells, Cultured (PMID 31332898)
- [Hydrogen Peroxide co-treated with Sirolimus] results in increased autophagosome assembly, in Vibrissae, Dermis, Cells, Cultured (PMID 31332898)
- Hydrogen Peroxide results in increased autophagy, in Liver, Hepatocytes, Cell Line, Tumor (PMID 20307493)
- Thioctic Acid inhibits the reaction [Hydrogen Peroxide results in increased autophagy], in Liver, Hepatocytes, Cell Line, Tumor (PMID 20307493)
- Vitamin E promotes the reaction [Hydrogen Peroxide results in increased autophagy], in Liver, Hepatocytes, Cell Line, Tumor (PMID 20307493)
- Hydrogen Peroxide inhibits the reaction [[beta-glycerophosphoric acid co-treated with Ascorbic Acid co-treated with Dexamethasone] results in increased bone mineralization], in Fetus, Skull, Cells, Cultured (PMID 27028516)
- Quercetin inhibits the reaction [Hydrogen Peroxide inhibits the reaction [[beta-glycerophosphoric acid co-treated with Ascorbic Acid co-treated with Dexamethasone] results in increased bone mineralization]], in Fetus, Skull, Cells, Cultured (PMID 27028516)
- Hydrogen Peroxide affects calcium ion homeostasis, in Thymus Gland, Cells, Cultured (PMID 30779908)
- N-(3-oxododecanoyl)homoserine lactone inhibits the reaction [Hydrogen Peroxide affects calcium ion homeostasis], in Thymus Gland, Cells, Cultured (PMID 30779908)
- 3-aminobenzamide inhibits the reaction [Hydrogen Peroxide results in increased calcium ion import], in Pancreas, Cell Line, Tumor (PMID 24646700)
- Hydrogen Peroxide results in increased calcium ion import, in Pancreas, Cell Line, Tumor (PMID 24646700)
- Nifedipine inhibits the reaction [Hydrogen Peroxide results in increased calcium ion import], in Pancreas, Cell Line, Tumor (PMID 24646700)
- N-(oxo-5,6-dihydrophenanthridin-2-yl)-N,N-dimethylacetamide hydrochloride inhibits the reaction [Hydrogen Peroxide results in increased calcium ion import], in Pancreas, Cell Line, Tumor (PMID 24646700)
- Verapamil inhibits the reaction [Hydrogen Peroxide results in increased calcium ion import], in Pancreas, Cell Line, Tumor (PMID 24646700)
- [Fish Oils co-treated with Risperidone] inhibits the reaction [Hydrogen Peroxide results in increased calcium-mediated signaling], in PC12 Cells (PMID 20574816)
- Fish Oils inhibits the reaction [Hydrogen Peroxide results in increased calcium-mediated signaling], in PC12 Cells (PMID 20574816)
- Hydrogen Peroxide results in increased calcium-mediated signaling, in PC12 Cells (PMID 20574816)
- Risperidone inhibits the reaction [Hydrogen Peroxide results in increased calcium-mediated signaling], in PC12 Cells (PMID 20574816)
- Hydrogen Peroxide results in decreased cell adhesion, in Endometrium, Stromal Cells (PMID 28849685)
- [Vitamin E co-treated with Folic Acid] inhibits the reaction [Hydrogen Peroxide results in decreased cell adhesion], in Endometrium, Stromal Cells (PMID 28849685)
- [1,5-dihydroxyisoquinoline co-treated with Deferoxamine] inhibits the reaction [Hydrogen Peroxide results in increased cell death], in Neurons, Cell Line, Tumor (PMID 21063783)
- 1,5-dihydroxyisoquinoline inhibits the reaction [Hydrogen Peroxide results in increased cell death], in Neurons, Cell Line, Tumor (PMID 21063783)
- 2-(4-morpholinyl)-8-phenyl-4H-1-benzopyran-4-one inhibits the reaction [5-aminoisoquinolinone inhibits the reaction [Hydrogen Peroxide results in increased cell death]], in Myocytes, Cardiac, Cell Line (PMID 23352507)
- 3-aminobenzamide inhibits the reaction [Hydrogen Peroxide results in increased cell death], in Pancreas, Cell Line, Tumor (PMID 24646700)
- 3-aminobenzamide inhibits the reaction [Hydrogen Peroxide results in increased cell death], in PC12 Cells (PMID 15075382)
- 3-(indol-3-yl)propionic acid inhibits the reaction [Hydrogen Peroxide results in increased cell death], in Hippocampus, Neurons, Cells, Cultured (PMID 10419516)
- 3-methylquercetin analog inhibits the reaction [[Hydrogen Peroxide co-treated with Tretinoin] results in increased cell death], in Myoblasts, Cardiac, Cell Line (PMID 25203460)
- 5-aminoisoquinolinone inhibits the reaction [Hydrogen Peroxide results in increased cell death], in Myocytes, Cardiac, Cell Line (PMID 23352507)
- 5-chloro-2-(3-(4-phenyl-3,6-dihydro-1(2H)-pyridinyl)propyl)-4(3H)-quinazolinone inhibits the reaction [Hydrogen Peroxide results in increased cell death], in PC12 Cells (PMID 15075382)
